CaMKK2 signaling pathway
CaMKK2: bridging the gap between Ca2+ signaling and energy-sensing. Ian Salt, et al. Essays Biochem. 2024 Nov;68(3). PMC11576191, F1

CaMKK2 is activated by voltage and ligand-gated Ca2+ channels (CaV1.2 and NMDA receptor) as well as hormone receptors (GSHR) that increase intracellular Ca2+ and cause accumulation of the Ca2+-calmodulin complex. CaMKK2 decodes Ca2+ signals generated by these cell surface activators by triggering the downstream activation of the CaMK1, CaMK4, AMPK, and Akt/PKB signaling pathways. Through these downstream pathways, CaMKK2 regulates a variety of cellular processes that support brain function and whole-body energy homeostasis

Text mining of the figure suggests these Homo sapiens genes: GHSR, CAMKK2, CAMK1, CAMK4
